Pathway figure: Proposed biosynthetic pathway to GV and shunt pathways to GE and defuco-GV after inactivation of GilOIII and GilGT, respectively
Paper: Inactivation of gilGT, Encoding a C-Glycosyltransferase, and gilOIII, Encoding a P450 Enzyme, Allows the Details of the Late Biosynthetic Pathway to Gilvocarcin V to be Delineated. Tao Liu, et al. Chembiochem. ;7(7):1070-1077. PMC2879343, SF3

Caption: Proposed biosynthetic pathway to GV and shunt pathways to GE and defuco-GV after inactivation of GilOIII and GilGT, respectively. Homo-UWM6 and structures labeled with one letter (W–Z) are proposed main pathway intermediates; Y’ is a proposed shunt pathway intermediate. All other compounds are fully characterized intermediates or shunt products. Defuco-GE branches off from Y’ (not shown).
